Relations of Homo sapiens OR3A4P in Comparative Toxicogenomics Database, through Pathway Commons
Gene-to-gene relations here were derived automatically, often by joining two papers through a shared chemical. They need not mean that one gene acts on the other.

OR3A4P is affected by CGP 52608 [PMID 28238834]; Resveratrol [PMID 23557933]; benzo[a]pyrene [PMID 27901495].
OR3A4P is in a complex with RORA.